MNXR159042: Beta-ketoacyl CoA thiolase (16:2 3-oxo-(7Z,10Z))

Reaction: 3-oxo-(7Z,10Z)-hexadecadienoyl-CoA (MNXM1091884) + CoA (MNXM727276) = (5Z,8Z)-tetradecadienoyl-CoA (MNXM1094262) + acetyl-CoA (MNXM1104266)
Not balanced or not checked.

The same reaction in each source database:
- BiGG KAT162_3OXO7Z10Z_m (Beta-ketoacyl CoA thiolase (16:2 3-oxo-(7Z,10Z))): Acetyl-CoA + (5Z,8Z)-tetradecadienoyl-CoA = Coenzyme A + 3-oxo-(7Z,10Z)-hexadecadienoyl-CoA
- BiGG KAT162_3OXO7Z10Z_x (Beta-ketoacyl CoA thiolase (16:2 3-oxo-(7Z,10Z))): Acetyl-CoA + (5Z,8Z)-tetradecadienoyl-CoA = Coenzyme A + 3-oxo-(7Z,10Z)-hexadecadienoyl-CoA
